MNXR191737: RXN-8408.c

Reaction: dichlorocarbene (MNXM1107421) + 2 H2O (WATER) = 3 H(+) (MNXM1) + formate (MNXM39) + 2 chloride (MNXM735978)
Mass and charge balanced.
Compounds:
- dichlorocarbene (MNXM1107421; seedM:cpd25102), CCl2, charge 0, SMILES ClCCl
- H2O (WATER; mnx:WATER), H2O, charge 0, SMILES [H]O[H]
- H(+) (MNXM1; mnx:PROTON), H, charge 1, SMILES [H+]
- formate (MNXM39; chebi:15740), CHO2, charge -1, SMILES [H]C(=O)[O-]
- chloride (MNXM735978; chebi:17996), Cl, charge -1, SMILES [Cl-]

The same reaction in each source database:
- ModelSEED rxn24903 (RXN-8408.c): 2 H2O + dichlorocarbene = Formate + 3 H+ + 2 Cl-
- ModelSEED rxn32637 (RXN-8408; rxn1357_m): 2 H2O + dichlorocarbene = Formate + 3 H+ + 2 Cl-
- ModelSEED rxn32640 (RXN-8408; rxn1357_r): 2 H2O + dichlorocarbene = Formate + 3 H+ + 2 Cl-
- ModelSEED rxn32649 (RXN-8408; rxn1357_x): 2 H2O + dichlorocarbene = Formate + 3 H+ + 2 Cl-
